Reaction: O-3-methylbutanoyl-(R)-carnitine (MNXM1101229) + CoA (MNXM727276) = (R)-carnitine (MNXM1105737) + 3-methylbutanoyl-CoA (MNXM1363975)
Mass and charge balanced.

The same reaction in each source database:
- BiGG: Coenzyme A + Isovaleryl carnitine = L-Carnitine + Isovaleryl-CoA
- Rhea: 3-methylbutanoyl-CoA + (R)-carnitine = O-3-methylbutanoyl-(R)-carnitine + CoA

Names: Production of isovalerylcarnitine

Source identifiers: BiGG C50CPT1, Rhea 44984
MetaNetX MNXR190754
